MNXR148578: 6-(D-Glucose-1-phospho)-D-mannosylglycoprotein glucose-1-phosphohydrolase

Reaction: alpha-D-glucose 1-phosphate (MNXM1364214) + D-Mannosylglycoprotein (MNXM92358) = a 6-(D-glucose-1-phospho)-D-mannosyl-[protein] (MNXM736163) + H2O (WATER)
Not balanced or not checked.
Compounds:
- alpha-D-glucose 1-phosphate (MNXM1364214; chebi:58601), C6H11O9P, charge -2, SMILES O=P([O-])([O-])O[C@H]1O[C@H](CO)[C@@H](O)[C@H](O)[C@H]1O
- D-Mannosylglycoprotein (MNXM92358; keggC:C03268), C6H11O6*, charge 0, SMILES [*]O[C@H]1O[C@H](CO)[C@@H](O)[C@H](O)[C@@H]1O
- a 6-(D-glucose-1-phospho)-D-mannosyl-[protein] (MNXM736163; metacycM:CPD-8559), C15H24NO15P*3, charge -1, SMILES [*]N[C@H](C([*])=O)C([*])O[C@@H]1O[C@H](COP(=O)([O-])O[C@@H]2O[C@H](CO)[C@@H](O)[C@H](O)[C@H]2O)[C@@H](O)[C@H](O)[C@@H]1O
- H2O (WATER; mnx:WATER), H2O, charge 0, SMILES [H]O[H]
EC numbers: 3.1.4.51 (glucose-1-phospho-D-mannosylglycoprotein phosphodiesterase)

The same reaction in each source database:
- ModelSEED rxn02919 (6-(D-Glucose-1-phospho)-D-mannosylglycoprotein glucose-1-phosphohydrolase; 6-(D-Glucose-1-phospho)-D-mannosylglycoprotein; 6-(D-glucose-1-phospho)-D-mannosylglycoprotein glucose-1-phosphohydrolase; R04180; alpha-glucose-1-phosphate phosphodiesterase; glucose-1-phospho-D-mannosylglycoprotein phosphodiesterase; glucose-1-phosphohydrolase): H2O + Glycoprotein 6-(D-glucose-1-phospho)-D-mannose = H+ + Glucose-1-phosphate + Glycoprotein D-mannose
